Organism: Ralstonia solanacearum GMI1000
Source: RegPrecise 3
Regulator type: Transcription factor
Size: 8 genes in 4 operons
Method: comparative genomics reconstruction; positions are relative to the first gene's start codon

Regulated operons:
- omr2-RSc2728. Site: TATTTGCAACAGAGTTGCAAATT at -114 (score 6.1). Genes: omr2 (RS00125): predicted zinc-related TonB-dependent outer membrane transporter; RSc2728 (RS00126): hypothetical protein.
- RSc0594-omr. Site: AATTCGCAACTTAGTTGCATTGG at -95 (score 5.7). Genes: RSc0594 (RS04852): hypothetical transmembrane protein; omr (RS04851): predicted zinc-related TonB-dependent outer membrane transporter.
- tonB-exbB-exbD. Site: TTGTCGCAACACTGTTGCATGAA at -220 (score 6). Genes: tonB (RSc1963): Component of outer membrane metal uptake system, TonB family; exbB (RSc1964): Component of outer membrane metal uptake system, ExbB family; exbD (RSc1965): Component of outer membrane metal uptake system, ExbD family.
- zip. Site: TTCTTGCAACTCTGTTGCGTTTG at -37 (score 5.9). Genes: zip (RS01372): Zinc transporter, ZIP family.

Regulon: Zur regulon
Biological process: Zinc homeostasis
Effector: Zinc ion, (Zn2+)
Regulator family: FUR
Regulator locus tag: RSc0048
Regulog: Zur - Ralstonia
